# TREH
Organism: Homo sapiens
Identifier: O43280
Protein name: Trehalase

Regulation collected from pathway and interaction resources:
Binding partners, no direction known: ATF2 [Cui2007, Wang]; JUN [Cui2007, Wang]

Intercellular roles and location: cell surface, intracellular, plasma membrane